indole-3-acetyl-amide conjugate biosynthesis

Organism: Arabidopsis thaliana
Source: AraCyc 15.0

Identifier: PWY-6219
Synonyms: IAA-amino acid conjugate biosynthesis; indole-3-acetyl-amino acid conjugate biosynthesis; IAA-amide conjugate biosynthesis
Pathway class: Indole-3-acetate Inactivation
Part of: superpathway of indole-3-acetate conjugate biosynthesis
Evidence: experimental
References: PMID 15659623

Summary:
Indole-3-acetic acid (IAA), a prevalent form of auxin, is an important phytohormone that affects many aspects of plant development throughout the whole plant life cycle. IAA also plays a crucial role in allowing plants to respond to the biotic and abiotic stimuli they encounter [PMID 15749753]. IAA is subject to a number of biochemical modifications that regulate its activity and allow plants to fine tune their levels of active auxin [PMID 15749753].

IAA can be conjugated to a number of amino acids through the activity of enzymes with structural similarity to the firefly luciferase family of adenylate forming enzymes [PMID 15659623]. Some of these amino acid modifications can be reversed through the activity of amido hydrolases [PMID 7792259, 10072397], suggesting that some compounds, such as IAA-alanine and IAA-leucine, are storage forms of auxin that can be metabolized to contribute to the pool of free auxin [PMID 15659623]. Other IAA-amino acid conjugates, such as IAA-aspartate, are targeted for further breakdown ([PMID 9733548] (see indole-3-acetate degradation IV) and act as intermediates in IAA catabolic pathways. 

Given the importance of auxin homeostatic maintenance, the transcripts encoding several IAA-amido synthetases are up-regulated in response to applications of free auxin (rev in [PMID 15659623]). 

Together with an array of other IAA-based modification pathways (see superpathway of indole-3-acetate conjugate biosynthesis), IAA-amino acid conjugation appears to play a vital role in regulating the active levels of a potent phytohormone.

Reaction steps:
1. indole-3-acetate + L-phenylalanine + ATP => H+ + indole-3-acetyl-phenylalanine + AMP + diphosphate (EC 6.3; RXN-9084)
   enzyme: AT2G14960.1, encoded by AT2G14960.1; evidence: computational
   enzyme: indole-3-acetyl-phenylalanine synthetase, encoded by AT5G54510.1; evidence: experimental, PMID 15659623. Note: IAA-Phe has not been detected directly in Arabidopsis thaliana, but 6-hydroxy-indole-3-acetyl-phenylalanine has been experimentally detected and IAA-Phe is a predicted intermediate [PMID 17548096].
   enzyme: AT2G47750.1, encoded by AT2G47750.1; evidence: computational
   enzyme: indole-3-acetyl-phenylalanine synthetase, encoded by AT4G27260.1, AT2G23170.1, AT1G59500.1, AT4G37390.1, AT1G28130.1; evidence: experimental, PMID 15659623
   enzyme: indole-3-acetyl-phenylalanine synthetase, encoded by AT5G13380.1, AT5G13370.1, AT5G13350.1, AT5G13360.3; evidence: computational
2. indole-3-acetate + L-valine + ATP => H+ + indole-3-acetyl-valine + AMP + diphosphate (EC 6.3; RXN-9083)
   enzyme: indole-3-acetyl-valine synthetase, encoded by AT4G27260.1, AT2G23170.1; evidence: experimental, PMID 15659623
   enzyme: indole-3-acetic acid amido synthetase, encoded by AT1G59500.1, AT4G37390.1; evidence: computational
   enzyme: indole-3-acetyl-valine synthetase, encoded by AT5G54510.1; evidence: experimental, PMID 15659623. Note: Although IAA-Val has not be found in Arabidopsis to date, the presence of downstream metabolic products argues for its existence, possibly as a short-lived intermediate [PMID 17548096].
   enzyme: AT2G14960.1, encoded by AT2G14960.1; evidence: computational
3. indole-3-acetate + L-glutamine + ATP => H+ + indole-3-acetyl-glutamine + AMP + diphosphate (EC 6.3; RXN-2948)
   enzyme: indole-3-acetyl-glutamine synthetase, encoded by AT1G59500.1, AT1G28130.1, AT4G27260.1; evidence: experimental, PMID 15659623
   enzyme: indole-3-acetyl-glutamine synthetase, encoded by AT5G13380.1, AT5G13360.3, AT5G13370.1, AT5G13350.1; evidence: computational
   enzyme: indole-3-acetyl-glutamine synthetase, encoded by AT5G54510.1; evidence: experimental, PMID 15659623. Note: This enzyme has greater activity with glutamine at ph 8.8 than at pH 7.5 [PMID 15659623]. IAA-Gln can be detected in Arabidopsis plants when they are fed exogenous IAA.
   enzyme: AT2G47750.1, encoded by AT2G47750.1; evidence: computational
   enzyme: indole-3-acetyl-glutamine synthase, encoded by AT4G37390.1; evidence: experimental, PMID 15659623
   follows step 1
4. indole-3-acetate + L-glutamate + ATP => H+ + indole-3-acetyl-glutamate + AMP + diphosphate (EC 6.3; RXN-2947)
   enzyme: indole-3-acetyl-glutamate synthetase, encoded by AT4G37390.1, AT1G28130.1, AT1G59500.1, AT4G27260.1, AT2G23170.1; evidence: experimental, PMID 15659623
   enzyme: AT2G47750.1, encoded by AT2G47750.1; evidence: computational
   enzyme: indole-3-acetyl-glutamate synthetase, encoded by AT5G13350.1, AT5G13370.1, AT5G13360.3, AT5G13380.1; evidence: computational
   enzyme: indole-3-acetyl-glutamate synthetase, encoded by AT5G54510.1; evidence: experimental, PMID 15659623. Note: IAA-Glu can be detected in Arabidopsis thaliana plants [PMID 11743128]. This enzyme has greater activity with glutamine at ph 8.8 than at pH 7.5 [PMID 15659623].
   enzyme: AT2G14960.1, encoded by AT2G14960.1; evidence: computational
   follows step 1, 2
5. indole-3-acetate + L-aspartate + ATP => H+ + indole-3-acetyl-L-aspartate + AMP + diphosphate (EC 6.3; RXN-2946)
   enzyme: indole-3-acetyl-aspartate synthetase, encoded by AT2G23170.1, AT4G27260.1, AT1G28130.1; evidence: experimental, PMID 15659623
   enzyme: indole-3-acetyl-asparate synthetase, encoded by AT4G37390.1; evidence: experimental, PMID 15659623
   enzyme: indole-3-acetyl-aspatate synthetase, encoded by AT1G59500.1; evidence: experimental, PMID 15659623
   enzyme: indole-3-acetyl-aspartate synthetase, encoded by AT5G13370.1, AT5G13380.1, AT5G13350.1, AT5G13360.3; evidence: computational
   enzyme: AT2G47750.1, encoded by AT2G47750.1; evidence: computational
   enzyme: AT2G14960.1, encoded by AT2G14960.1; evidence: computational
   enzyme: indole-3-acetyl-aspartate synthetase, encoded by AT5G54510.1; evidence: experimental, PMID 15659623. Note: This enzyme does not appear to be active in IAA-Asp formation below pH 7.5 and it has a pH optimum of 9. At this pH the formation of IAA-Asp is 244 nmol/min/mg [PMID 15659623].  IAA-Asp has been detected in Arabidopsis thaliana [PMID 11743128].
   follows step 1, 2, 3
6. indole-3-acetate + L-alanine + ATP => H+ + indole-3-acetyl-alanine + AMP + diphosphate (EC 6.3; RXN-2944)
   enzyme: indole-3-acetyl-alanine synthetase, encoded by AT5G13350.1, AT5G13370.1, AT5G13380.1, AT5G13360.3; evidence: computational
   enzyme: indole-3-acetyl-alanine synthetase, encoded by AT1G28130.1, AT4G27260.1; evidence: experimental, PMID 15659623
   enzyme: indole-3-acetyl-alanine sythetase, encoded by AT5G54510.1; evidence: experimental, PMID 15659623. Note: IAA-Ala has been detected in Arabidopsis thaliana [PMID 11743128].
   enzyme: AT2G47750.1, encoded by AT2G47750.1; evidence: computational
   follows step 1, 2, 3, 4
7. indole-3-acetate + L-leucine + ATP => H+ + indole-3-acetyl-leucine + diphosphate + AMP (EC 6.3; RXN-2945)
   enzyme: indole-3-acetyl-leucine synthetase, encoded by AT4G37390.1, AT4G27260.1; evidence: experimental, PMID 15659623
   follows step 1, 2, 3, 4, 5

Genes (12): GH3.1, DFL1, GH3.9, WES1, GH3.3, GH3.4, AT5G13380, AT5G13370, AT5G13350, AT5G13360, BRU6, GH3.17
